One subsystem of OptFlux repository model iOD907, a genome-scale metabolic model of Kluyveromyces lactis NRRL Y-1140: 1 reaction and 2 genes.

1. R08639 C3 (D-Glucose1-phosphate<=>D-Glucose6-phosphate), EC 5.4.2.2, 5.4.2.5
   C00103_D-Glucose 1-phosphate_C6H13O9P <=> C00092_D-Glucose 6-phosphate_C6H13O9P  (cytoplasmic)
   Genes: PGM2_KLULA_KLLA0B12694g or PGM3_KLULA_KLLA0D01573g
   KEGG R08639

Subsystem: Streptomycin biosynthesis